N(7)-methylguanine-tRNA biosynthesis in Alkaliphilus oremlandii (strain OhILAs) (Clostridium oremlandii (strain OhILAs))

Class: tRNA modification

Member: tRNA (guanine-N(7)-)-methyltransferase, gene trmB (Clos_2120), UniProt A8MIM4, EC 2.1.1.33
  guanosine(46) in tRNA + S-adenosyl-L-methionine = N(7)-methylguanosine(46) in tRNA + S-adenosyl-L-homocysteine [RHEA:42708]
  Evidence for the pathway: by sequence model
